L-arginine biosynthesis in Staphylococcus aureus (strain JH9)

Class: Amino-acid biosynthesis

Regulator: Arginine repressor, gene argR (SaurJH9_1579), UniProt A5IT49
  Location: Cytoplasm
  Function: Regulates arginine biosynthesis genes.

Sub-pathway: N(2)-acetyl-L-ornithine from L-glutamate
Step 2 of 4: Acetylglutamate kinase, gene argB (SaurJH9_0167), UniProt A5IP51, EC 2.7.2.8
  N-acetyl-L-glutamate + ATP = N-acetyl-L-glutamyl 5-phosphate + ADP [RHEA:14629]
  Location: Cytoplasm
  Evidence for the pathway: by sequence model

Sub-pathway: carbamoyl phosphate from bicarbonate
Step 1 of 1: Carbamoyl phosphate synthase large chain, gene carB (SaurJH9_1262), UniProt A5IS88, EC 6.3.4.16, 6.3.5.5
  hydrogencarbonate + L-glutamine + 2 ATP + H2O = carbamoyl phosphate + L-glutamate + 2 ADP + phosphate + 2 H(+) [RHEA:18633]
  hydrogencarbonate + NH4(+) + 2 ATP = carbamoyl phosphate + 2 ADP + phosphate + 2 H(+) [RHEA:18029]
  Cofactors: Mg(2+), Mn(2+)
  Function: Large subunit of the glutamine-dependent carbamoyl phosphate synthetase (CPSase). CPSase catalyzes the formation of carbamoyl phosphate from the ammonia moiety of glutamine, carbonate, and phosphate donated by ATP, constituting the first step of 2 biosynthetic pathways, one leading to arginine and/or urea and the other to pyrimidine nucleotides. The large subunit (synthetase) binds the substrates ammonia (free or transferred from glutamine from the small subunit), hydrogencarbonate and ATP and carries out an ATP-coupled ligase reaction, activating hydrogencarbonate by forming carboxy phosphate which reacts with ammonia to form carbamoyl phosphate.
  Evidence for the pathway: by sequence model

Sub-pathway: L-arginine from L-ornithine and carbamoyl phosphate
Step 2 of 3: Argininosuccinate synthase, gene argG (SaurJH9_0961), UniProt A5IRD9, EC 6.3.4.5
  L-citrulline + L-aspartate + ATP = 2-(N(omega)-L-arginino)succinate + AMP + diphosphate + H(+) [RHEA:10932]
  Location: Cytoplasm
  Evidence for the pathway: by sequence model
Step 3 of 3: Argininosuccinate lyase, gene argH (SaurJH9_0960), UniProt A5IRD8, EC 4.3.2.1
  2-(N(omega)-L-arginino)succinate = fumarate + L-arginine [RHEA:24020]
  Location: Cytoplasm
  Evidence for the pathway: by sequence model
